RPLP1 (ribosomal protein, large, P1)
Signalling relations curated in SPIKE. Organism: Homo sapiens.

Member of: Ribosomal proteins (family); 60S ribosomal complex (complex)
Interacts with: PFDN1 (IP) [PMID 16169070]; MPC2 (Y2H) [PMID 16169070, 17145710]; KPNA6 (IP) [PMID 16713569]; PRMT2IP (Y2H) [PMID 16169070]; CCR5 (Y2H) [PMID 17145710]; NUDT3 (IP) [PMID 16169070]; SAT1 (IP) [PMID 16169070]; ATP5MF (IP) [PMID 16169070]; ACTB (Y2H) [PMID 17145710]; TUBB2A (IP) [PMID 16169070]; RPA2 (IP) [PMID 16169070]; PTN (IP) [PMID 16169070, 16713569]; C1QBP (IP) [PMID 16713569]; ASCC2 (IP) [PMID 16169070]; NSF (IP) [PMID 16169070]; PDCD4 (IP) [PMID 16189514]; RIF1 (Y2H) [PMID 17145710]; NUDT21 (IP) [PMID 16169070, 16713569]; ANKRD13B (Y2H) [PMID 16169070, 17145710]; BRD7 (IP) [PMID 16169070]; LRIF1 (Y2H) [PMID 16169070]; EEF1A1 (IP) [PMID 16169070]; XRCC6 (IP) [PMID 16169070]